Hnf4g (MGI:MGI:1353604)
Organism: Mus musculus
Type: Gene Ontology causal activity model

Annotated activities:
- Hnf4g acts causally upstream of or within positive regulation of DNA-templated transcription [direct assay: PMID 10786614]
Other statements:
- Hnf4g (part of transcription regulator complex) [sequence similarity: PMID 10786614]